Organism: Homo sapiens

Regulation collected from pathway and interaction resources:
1. BTK (Tyrosine-protein kinase BTK) acts on [this gene product] [Cui2007, DOMINO, HINT, HPRD, IntAct, KEGG, Lit-BM-17, NetPath, PhosphoPoint, SPIKE, Wang; PMID 10556826, 16969585, 10498607, 12093870, 21482705, 21822214]
2. SYK (Tyrosine-protein kinase SYK) activates [this gene product] [Cui2007, HPRD, KEGG, KEGG-MEDICUS, Kinexus, Li2012, PhosphoNetworks, PhosphoPoint, PhosphoSite, REACH, SIGNOR, SPIKE, Sparser, Wang, dbPTM, iPTMnet, phosphoELM; PMID 10981967, 12456653, 9697839, 21047529, 16189514, 18369315]
3. PTPN6 (Tyrosine-protein phosphatase non-receptor type 6) inhibits [this gene product] [HPRD, NetPath, SPIKE, Wang; PMID 10903736, 11356834, 15588985, 16189514]
4. MAP4K1 (Mitogen-activated protein kinase kinase kinase kinase 1) acts on [this gene product] [HPRD, Li2012, NetPath, PhosphoPoint, REACH, SPIKE, Sparser, Wang; PMID 11514608, 27381982, 31011187]
5. ERBB2 (Receptor tyrosine-protein kinase erbB-2) acts on [this gene product] [DOMINO, HINT, PhosphoPoint, SPIKE; PMID 16273093, 22973453]
6. HCK (Tyrosine-protein kinase HCK) acts on [this gene product] [NetworKIN, Wang; PMID 17570479]
7. ITK (Tyrosine-protein kinase ITK/TSK) acts on [this gene product] [HPRD, PhosphoPoint, Wang; PMID 10556826]
8. PTPRG (Receptor-type tyrosine-protein phosphatase gamma) activates [this gene product] [SIGNOR; PMID 25624455]
9. SH2B1 (SH2B adapter protein 1) inhibits [this gene product] [SIGNOR; PMID 32323266]
10. Signalling regulators without a cited paper, each inhibits [this gene product]: IBTK, SH3BP5 [Wang]
11. Signalling regulators without a cited paper, each activates [this gene product]: LYN [Cui2007, KEGG-MEDICUS, Wang]
12. Signalling regulators without a cited paper, each acts on [this gene product]: SRC [Li2012, Wang]
13. PAX5 (Paired box protein Pax-5) induces transcription of [this gene product] [ENCODE-distal, ExTRI, NTNU.Curated, Pavlidis2021; PMID 12387741]
14. SPI1 (Transcription factor PU.1) induces transcription of [this gene product] [ENCODE-distal, NTNU.Curated, PAZAR, DoRothEA confidence D; PMID 22956576]
15. SPIB (Transcription factor Spi-B) induces transcription of [this gene product] [ExTRI, NTNU.Curated; PMID 22956576]
16. Phosphorylation at Tyr72 by SYK [KEA, Li2012, PhosphoNetworks, PhosphoSite, SIGNOR, dbPTM, phosphoELM; PMID 12456653, 9697839]
17. Dephosphorylation at Tyr84 by PTPRG [SIGNOR; PMID 25624455]
18. Phosphorylation at Tyr84 by SYK [KEA, Li2012, PhosphoNetworks, PhosphoSite, SIGNOR, dbPTM, phosphoELM; PMID 12456653, 9697839]; PTPRG [SIGNOR; PMID 25624455]
19. Phosphorylation at Tyr96 by SYK [KEA, Li2012, PhosphoNetworks, PhosphoSite, SIGNOR, dbPTM, phosphoELM; PMID 12456653, 9697839]
20. Phosphorylation at Tyr178 by SYK [KEA, Li2012, PhosphoNetworks, PhosphoSite, REACH, SIGNOR, Sparser, dbPTM, phosphoELM; PMID 12456653, 9697839, 21047529]
21. Phosphorylation at Tyr189 by SYK [Li2012, PhosphoNetworks, PhosphoSite, dbPTM, phosphoELM; PMID 12456653]
22. Binding partners, no direction known: CBLB [HPRD, SPIKE; PMID 12093870, 16189514]; CD72 [HPRD, SPIKE; PMID 10820378, 16189514]; CD79A [HINT, HPRD, NetPath, SPIKE, Wang; PMID 11449366, 11909947]; CMTM3 [HPRD, NetPath, SPIKE, Wang; PMID 15087455]; GRAP2 [ELM, HPRD; PMID 12773374, 12176364]; SH3KBP1 [ELM, HINT, HPRD, LMPID, Lit-BM-17, SPIKE; PMID 11071869, 27353366, 32051419, 21822214, 12874286, 22262777, 16189514]; VAV3 [KEGG, Wang]

Intercellular roles and location: intracellular, plasma membrane
SIGNOR pathways: B-cell activation
NetPath pathways: B cell receptor (BCR)

Target: BLNK
Identifier: Q8WV28
Protein name: B-cell linker protein